Caption: Theoretical degradation pathways of FB1 by the effect of CP-generated ROS, as calculated using RMD [122]. The key groups/bonds more likely affected by CP treatment in the FB1 molecule are indicated by green dashed lines. The red dashed lines indicate the broken bonds
Paper: A New Frontier in Food Safety: Cold Plasma Strategies for Effective Control of Fungi and Mycotoxins. Eva María Mateo, et al. Toxins (Basel). 2026 Jun;18(6). PMC13307646, F20
Pathway figure: Theoretical degradation pathways of FB1 by the effect of CP-generated ROS, as calculated using RMD [122]
